MNXR180772: glycerol-3-phosphate acyltransferase (C18:0)

Reaction: a stearoyl-[acp] (MNXM6439) + sn-glycerol 3-phosphate (MNXM66) = 1-octadecanoyl-sn-glycero-3-phosphate (MNXM734212) + ACP (MNXM740696)
Not balanced or not checked.
Compounds:
- a stearoyl-[acp] (MNXM6439; metacycM:Stearoyl-ACPs), C32H59N3O9PS*2, charge -1, SMILES [*]N[C@@H](COP(=O)([O-])OCC(C)(C)[C@@H](O)C(=O)NCCC(=O)NCCSC(=O)CCCCCCCCCCCCCCCCC)C([*])=O
- sn-glycerol 3-phosphate (MNXM66; chebi:57597), C3H7O6P, charge -2, SMILES O=P([O-])([O-])OC[C@H](O)CO
- 1-octadecanoyl-sn-glycero-3-phosphate (MNXM734212; chebi:74565), C21H41O7P, charge -2, SMILES CCCCCCCCCCCCCCCCCC(=O)OC[C@@H](O)COP(=O)([O-])[O-]
- ACP (MNXM740696; seedM:cpd11493)

The same reaction in each source database:
- ModelSEED rxn34959 (glycerol-3-phosphate acyltransferase (C18:0); R_G3PAT180h): Glycerol-3-phosphate + Stearoyl-[acyl-carrier protein] = ACP + 1-octadecanoyl-sn-glycerol 3-phosphate
